MNXR145188: Heme O monooxygenase mitochondrial

Reaction: NADH + Fe(II)-heme o + O2 = Heme A + NAD(+) + H2O
Not balanced or not checked.

The same reaction in each source database:
- BiGG HEMEOMOm (Heme O monooxygenase mitochondrial): H2O H2O + Heme A C49H55FeN4O6 + Nicotinamide adenine dinucleotide = Heme O C49H56FeN4O5 + Nicotinamide adenine dinucleotide - reduced + O2 O2
